Intestinal fungi regulate chronic liver diseases through immune pathways
The role and possible mechanism of intestinal fungi in the progression of chronic liver diseases. Yirui Hu, et al. NPJ Biofilms Microbiomes. 2026;12(NA). PMC13106782, F2

Fungal PAMPs, such as β-glucans, β-1,3-glucans, mannan, and candidalysin, are recognized by PRRs on immune cells, including TLRs and CLEC7A. Receptor engagement initiates distinct but interconnected signaling pathways: TLR activation recruits adaptor proteins MYD88 or TRIF. MYD88 recruitment triggers activation of IRAK4, which phosphorylates and activates IRAK1 and IRAK2. Activated IRAK1/2 interacts with TRAF6 to propagate the signal to TAK1. In the TRIF-dependent pathway, TRIF sequentially recruits TRADD and RIPK1. This complex recruits TRAF6. Pelino-1 is recruited to this complex and acts as a critical signal amplifier by catalyzing K63-linked ubiquitination, ensuring robust TAK1 activation. Binding of β-1,3-glucans to CLEC7A activates SYK, which phosphorylates and recruits CARD9, promoting formation of the CARD9–BCL-10–MALT1 (CBM) complex. This pathway synergizes with TLR signaling to enhance NF-κB activation and, through RIPK2, promotes NLRP3 inflammasome assembly. TAK1 serves as a signaling hub, simultaneously activating the NF-κB and MAPK pathways, driving proinflammatory cytokine gene expression. Concurrently, the NLRP3 inflammasome mediates cleavage of pro-IL-1β into its mature, active form (IL-1β). The synergistic output is the release of proinflammatory cytokines (e.g., IL-1β, IL-6, IL-12, IL-23, TGF-β1, IFN-γ, TNF-α). These mediators orchestrate Th1/Th17 cell differentiation and subsequent IL-17A production. Additionally, candidalysin directly activates Th17 responses by promoting IL-1β and IL-23 secretion, further amplifying IL-17A production. Ultimately, these pathways drive hepatocyte damage and contribute to the pathogenesis of chronic liver disease. TLRs toll-like receptors, CLEC7A C-type lectin domain containing 7 A, MYD88 myeloid differentiation primary response 88, TRIF TIR-domain-containing adapter-inducing interferon-β, SYK spleen tyrosine kinase, IRAK interleukin-1 receptor-associated kinase, TRADD TNFR1-associated death domain protein, RIP1 receptor-interacting serine/threonine-protein kinase 1, CARD9 caspase recruitment domain-containing protein 9, RIPK2 receptor-interacting serine/threonine-protein kinase 2, TRAF6 TNF receptor-associated factor 6, TAK1 TGF-β-activated kinase 1, NF-κB nuclear factor kappa-light-chain-enhancer of activated B cells, NLRP3 NLR family pyrin domain containing 3, BCL-10 B-cell lymphoma/leukemia 10, MALT1 mucosa-associated lymphoid tissue lymphoma translocation protein 1, MAPK mitogen-activated protein kinase, ROS reactive oxygen species, PAMPs pathogen-associated molecular patterns, IL interleukin, TGF-β1 transforming growth factor beta 1, IFN-γ interferon gamma, TNF-α tumor necrosis factor alpha, Th T helper cell

Possible Homo sapiens genes, matched automatically to the figure's text: CLEC7A, MYD88, SYK, IRAK4, TRADD, CARD9, IRAK2, IRAK1, TRAF6, RIPK2, NLRP3, MALT1, BCL10
